MNXR116078: Complex I dehydrogenase

Reaction: 4 PMF (MNXM01) [side 1] + NADH (MNXM10) [side 1] + a ubiquinone (MNXM731778) [side 1] = 4 PMF (MNXM01) [side 2] + a ubiquinol (MNXM732273) [side 1] + NAD(+) (MNXM8) [side 1]
Not balanced or not checked. Transport between compartments.
EC numbers: 1.6.5.3 (Transferred entry: 7.1.1.2); 7.1.1.2 (NADH:ubiquinone reductase (H(+)-translocating))

The same reaction in each source database:
- MetaCyc NADH-DEHYDROG-A-RXN: 5 H+ [inside] + NADH [inside] + a ubiquinone [inside] <=> 4 H+ [outside] + NAD+ [inside] + a ubiquinol [inside]
- ModelSEED rxn37688 (Complex I dehydrogenase; NADH-DEHYDROG-A-RXN.ce; NADH-DEHYDROG-A-RXN.cm; Type I dehydrogenase; Ubiquinone reductase): NADH [inside] + 5 H+ [inside] + Ubiquinones [inside] = NAD [inside] + 4 H+ [outside] + Ubiquinols [inside]
- ModelSEED rxn37690 (Complex I dehydrogenase; NADH-DEHYDROG-A-RXN.ce; NADH-DEHYDROG-A-RXN.cw; Type I dehydrogenase; Ubiquinone reductase): NADH [inside] + 5 H+ [inside] + Ubiquinones [inside] = NAD [inside] + 4 H+ [outside] + Ubiquinols [inside]
- ModelSEED rxn39033 (NADH-DEHYDROG-A-RXN.ce; Complex I dehydrogenase; Type I dehydrogenase; Ubiquinone reductase): NADH [inside] + 5 H+ [inside] + Ubiquinones [inside] = NAD [inside] + 4 H+ [outside] + Ubiquinols [inside]
